MNXR172748: D-amino-acid oxidase

Reaction: 3-(3,4-dihydroxyphenyl)pyruvate + NH4(+) + H2O2 = D-dopa + O2 + H2O
Mass and charge balanced.
Compounds:
- 3-(3,4-dihydroxyphenyl)pyruvate (MNXM1887; chebi:29055), C9H7O5, charge -1, SMILES O=C([O-])C(=O)CC1=CC(O)=C(O)C=C1
- NH4(+) (MNXM729302; chebi:28938), H4N, charge 1, SMILES [H][N+]([H])([H])[H]
- H2O2 (MNXM732620; chebi:16240), H2O2, charge 0, SMILES [H]OO[H]
- D-dopa (MNXM48427; chebi:149689), C9H11NO4, charge 0, SMILES [NH3+][C@H](CC1=CC=C(O)C(O)=C1)C(=O)[O-]
- O2 (MNXM735438; chebi:15379), O2, charge 0, SMILES O=O
- H2O (WATER; mnx:WATER), H2O, charge 0, SMILES [H]O[H]
EC numbers: 1.4.3.3 (D-amino-acid oxidase)

The same reaction in each source database:
- Rhea 70971: D-dopa + O2 + H2O = 3-(3,4-dihydroxyphenyl)pyruvate + H2O2 + NH4(+)
- SABIO-RK 14945: H2O + O2 + D-Dopa = NH3 + H2O2 + 3,4-Dihydroxyphenylpyruvate
